SH2D2A: innate immunity interactions
Curated in InnateDB. Organism: Homo sapiens.

SH2D2A interacts with SMAD2 (physical association). two hybrid, PMID 16806069; pull down, fibroblast, kidney, PMID 16806069; affinity chromatography technology, PMID 16806069
SH2D2A interacts with SMAD3 (physical association). pull down, fibroblast, kidney, PMID 16806069; affinity chromatography technology, PMID 16806069